Acetone synthesis pathways predicted by QHEPath
Unveiling Metabolic Engineering Strategies by Quantitative Heterologous Pathway Design. Fan Wei, et al. Adv Sci (Weinh). 2024 Dec;11(45). PMC11615770, F6

The acetone synthesis pathways predicted by QHEPath. a) The initial synthesis pathway of acetone by introducing one heterologous reaction (red lines). b) The high‐yield pathway of acetone involves the introduction of two heterologous reactions (red lines) and has been experimentally validated

Possible Homo sapiens genes, matched automatically to the figure's text: PGLS, LCT, OTOR, ZBTB22, ACACA, ADCY1, ADCY2, ADCY3, ADCY4, ADCY5, ADCY6, ADCY7, ADCY8, ADCY9, ADCY10
